A biosynthetic gene cluster
Organism: Streptomyces sp. (NCBI taxon 1931)
Biosynthetic class: ribosomal, unmodified
Locus: MT149903.1
Annotation: completeness complete, quality questionable.

Genes, in cluster order
- NAI38-3291 (QOE83931.1; 44 aa, + strand): precursor peptide
- asnB (QOE83932.1; 612 aa, + strand): putative asparagine synthetase /cyclase. predicted role: biosynthetic; domains Asn_synthase
- NAI38-3293 (QOE83933.1; 85 aa, + strand): leader peptide binding protein. predicted role: biosynthetic, additional; domains Stand_Alone_Lasso_RRE, PF05402
- NAI38-3294 (QOE83934.1; 143 aa, + strand): lasso peptide biosynthesis B2 protein/peptidase. predicted role: biosynthetic; domains PF13471

References: PMID 33712632, doi:10.1021/acs.jnatprod.8b00449

This cluster makes ulleungdin (MIBiG BGC0002053).

Compounds
- ulleungdin: SMILES CC[C@H](C)[C@@H]1NC(=O)[C@H](CC2=CC=CC=C2)NC(=O)CNC(=O)C[C@@H](C(=O)N[C@H](C(=O)N[C@@H](CC2=CC=CC=C2)C(=O)NCC(=O)N[C@@H](CC2=CN=C[NH]2)C(=O)N[C@@H](CC2=CC=C(O)C=C2)C(=O)NCC(=O)NCC(=O)O)[C@@H](C)CC)NC(=O)[C@H](CCCCN)NC(=O)CNC(=O)[C@H](CC2=C[NH]C3=CC=CC=C23)NC(=O)CNC1=O; bioactivity: anticancer (cancer cell migration inhibitor); structure evidence: Mass spectrometry; database ids npatlas:NPA032873